Organism: Homo sapiens
Source: PhosphoSitePlus regulatory sites

Modified sites with a known effect (1):
- S1156 phosphorylation: NTFMRGGsSKDLLDN | function: molecular association, regulation | process: translation, induced | protein binding: EIF4E (induced) | PMID 22514323

Protein: EIF4G3 (eukaryotic translation initiation factor 4 gamma 3)
Protein type: RNA-binding; Translation; Translation initiation
UniProt: O43432
